The DnaJ Homolog (DnaJ) Family (TC 8.A.192)

Transporter Classification Database family. Class 8: Accessory Factors Involved in Transport; subclass 8.A: Auxiliary transport proteins. 10 transport systems.

8.A.192.1.1  DnaJC5 chaparone protein of 198 aas and 1 or 2 adjacent TMSs, including residues 95 - 120. Mutations in DNAJC5/CSPalpha are associated with adult neuronal ceroid lipofuscinosis (ANCL), a dominant-inherited neurodegenerative disease featuring lysosome-derived autofluorescent storage materials (AFSMs) termed lipofuscin. Functionally, DNAJC5 has been implicated in chaperoning synaptic proteins and in misfolding-associated protein secretion (Lee et al. 2022).
Example: DnaJC5 of Mus musculus (Mouse)
Substrates: protein
Protein: Dnajc5 (P60904) - DnaJ homolog subfamily C member 5 - Mus musculus (Mouse) - 1 TMS - Cytoplasm

8.A.192.1.2  DnaJ homolog subfamily C member 5, DnaJ-C5 of 377 aas and 1 - 3 possible TMSs. It acts as a co-chaperone for the SNARE protein SNAP-25 (Sharma et al. 2012) and is involved in the calcium-mediated control of a late stage of exocytosis (Boal et al. 2011). It also acts as a general chaperone in regulated exocytosis. It may play an important role in presynaptic function and may be involved in calcium-dependent neurotransmitter release at nerve endings.
Example: DnaJ-C5 of Mus musculus (Mouse)
Substrates: protein
Protein: KAF9150406.1 - DnaJ- protein scj1 - Linnemannia schmuckeri

8.A.192.1.3  DnaJ homolog subfamily B member 8, DnaJ-B8 of 233 aas and 0 TMSs.
Example: DnaJ of Myotis davidii
Protein: XP_006763275.1 - PREDICTED: dnaJ homolog subfamily B member 8 - Myotis davidii

8.A.192.1.4  Molecular chaperone DnaJ of 374 aas and 0 TMSs.
Example: DnaJ of Candidatus Marinimicrobia bacterium (marine metagenome)
Substrates: protein
Protein: MBA24612.1 - MAG: molecular chaperone DnaJ - Candidatus Marinimicrobia bacterium

8.A.192.1.5  J domain-containing protein, DnaJ, of 335 aas and 0 TMSs.
Example: DnaJ of Kovacikia minuta
Protein: WP_224341048.1 - J domain-containing protein - Kovacikia minuta

8.A.192.1.6  Ydj1 or MASS, a cytoplasmic co-chaparone Hsp40 family protein of 409 aas. It is probably involved in mitochondrial protein import and in heme regulation of HAP1, as a component of the high-molecular-weight (HMC) complex (Hon et al. 2001). It also plays a role in the insertion of outer membrane mitochondrial signal-anchored (SA) proteins (Drwesh et al. 2022).
Example: Ydj1 of Saccharomyces cerevisiae
Protein: YDJ1 (P25491) - Mitochondrial protein import protein MAS5 - Saccharomyces cerevisiae (strain ATCC 204508 / S288c) (Baker's yeast) - Cytoplasm

8.A.192.2.1  DnaJ homolog subfamily C, member 13, DnaJC13 or RME8 or RME-8, of 2243 aas and 0 - 7 possible TMSs. It is involved in membrane trafficking through early endosomes, such as the early endosome to recycling endosome transport implicated in the recycling of transferrin and the early endosome to late endosome transport implicated in degradation of EGF and EGFR (Fujibayashi et al. 2008, Girard and McPherson 2008). SNX-1 and the IWN domains control the conformation of RME-8 and hence the productive exposure of the DNAJ domain (Norris et al. 2022).
Example: DnaJC13 of Mus musculus
Substrates: protein
Protein: NP_001156498.1 - dnaJ homolog subfamily C member 13 isoform 2 - Mus musculus

8.A.192.2.2  RME-8 of 2279 aas and 0 - 7 possible TMSs based on a hydropathy plot. It is a DnaJ homolog subfamily C member 13 isoform 2
Example: RME-8 of Caenorhabditis elegans
Substrates: protein
Protein: rme-8 (G5ED36) - Endocytosis protein RME-8 - Caenorhabditis elegans

8.A.192.2.3  RME-8 or receptor mediated endocytosis 8, isoform B of 2407 aas.
Example: RME-8 of Drosophila melanogaster
Substrates: protein
Protein: NP_001286236.1 - receptor mediated endocytosis 8, isoform B - Drosophila melanogaster

8.A.192.2.4  GRV2 (GFS2; KAM2) of 2554 aas.
Example: GRV2 of Arabidopsis thaliana
Substrates: protein
Protein: GRV2 (F4IVL6) - DnaJ homolog subfamily C GRV2 - Arabidopsis thaliana (Mouse-ear cress) - Endosome membrane / Peripheral membrane protein